Kinetic measurements of one enzymatic reaction
Clostridium perfringens: exo-alpha-sialidase (EC 3.2.1.18), nanH (P10481). Source: The release of N-acetyl- and N-glycolloyl-neuraminic acid from soluble complex carbohydrates and erythrocytes by bacterial, viral and mammalian sialidases (PMID 7325957).
  - forward direction; pH 5.1, 37 °C; Km(N-Glycoloyl-neuraminyl-alpha-(2,3)-lactose) 0.0066 M, Vmax 0.00054 mol s^-1 g^-1
Influenza A virus: exo-alpha-sialidase (EC 3.2.1.18). Source: The release of N-acetyl- and N-glycolloyl-neuraminic acid from soluble complex carbohydrates and erythrocytes by bacterial, viral and mammalian sialidases (PMID 7325957).
  - forward direction; pH 5.5, 37 °C; Vmax 1.183e-05 mol s^-1 g^-1, Km(N-Glycoloyl-neuraminyl-alpha-(2,3)-lactose) 0.0021 M
Influenza A virus: exo-alpha-sialidase (EC 3.2.1.18), NA (Q64968). Source: The release of N-acetyl- and N-glycolloyl-neuraminic acid from soluble complex carbohydrates and erythrocytes by bacterial, viral and mammalian sialidases (PMID 7325957).
  - forward direction; pH 5.5, 37 °C; Vmax 1.117e-05 mol s^-1 g^-1, Km(N-Glycoloyl-neuraminyl-alpha-(2,3)-lactose) 0.00192 M
Newcastle disease virus: exo-alpha-sialidase (EC 3.2.1.18). Source: The release of N-acetyl- and N-glycolloyl-neuraminic acid from soluble complex carbohydrates and erythrocytes by bacterial, viral and mammalian sialidases (PMID 7325957).
  - forward direction; pH 5.5, 37 °C; Vmax 1.233e-05 mol s^-1 g^-1, Km(N-Glycoloyl-neuraminyl-alpha-(2,3)-lactose) 0.00185 M
Paenarthrobacter ureafaciens: exo-alpha-sialidase (EC 3.2.1.18), sia-AU (Q5W7Q2). Source: The release of N-acetyl- and N-glycolloyl-neuraminic acid from soluble complex carbohydrates and erythrocytes by bacterial, viral and mammalian sialidases (PMID 7325957).
  - forward direction; pH 4.8, 37 °C; Vmax 0.0003467 mol s^-1 g^-1, Km(N-Glycoloyl-neuraminyl-alpha-(2,3)-lactose) 0.00312 M
Vibrio cholerae: exo-alpha-sialidase (EC 3.2.1.18). Source: The release of N-acetyl- and N-glycolloyl-neuraminic acid from soluble complex carbohydrates and erythrocytes by bacterial, viral and mammalian sialidases (PMID 7325957).
  - forward direction; pH 5.5, 37 °C; Km(N-Glycoloyl-neuraminyl-alpha-(2,3)-lactose) 0.00146 M, Vmax 0.0001133 mol s^-1 g^-1

Reaction: H2O + N-Glycoloyl-neuraminyl-alpha-(2,3)-lactose <-> Lactose + N-Glycoloyl-neuraminate (SABIO-RK)
MetaNetX Reaction: MNXR172080